# RHH-type transcriptional regulator, proline utilization regulon repressor / proline dehydrogenase / delta 1-pyrroline-5-carboxylate dehydrogenase
KEGG ortholog K13821
Symbol: putA
EC: 1.5.5.2, 1.2.1.88

## Reactions catalysed
- L-Glutamate 5-semialdehyde + NAD+ + H2O <=> L-Glutamate + NADH + H+ (R00245)
- (S)-1-Pyrroline-5-carboxylate + NAD+ + 2 H2O <=> L-Glutamate + NADH + H+ (R00707)
- (S)-1-Pyrroline-5-carboxylate + NADP+ + 2 H2O <=> L-Glutamate + NADPH + H+ (R00708)
- L-Proline + Quinone <=> (S)-1-Pyrroline-5-carboxylate + Hydroquinone (R01253)
- L-1-Pyrroline-3-hydroxy-5-carboxylate + NAD+ + 2 H2O <=> L-erythro-4-Hydroxyglutamate + NADH + H+ (R04444)
- L-1-Pyrroline-3-hydroxy-5-carboxylate + NADP+ + 2 H2O <=> L-erythro-4-Hydroxyglutamate + NADPH + H+ (R04445)
- L-erythro-4-Hydroxyglutamate + NADH + H+ <=> L-4-Hydroxyglutamate semialdehyde + NAD+ + H2O (R05051)
- L-Glutamate 5-semialdehyde + NADP+ + H2O <=> L-Glutamate + NADPH + H+ (R13148)

## Pathways
- Alanine, aspartate and glutamate metabolism (map00250)
- Arginine and proline metabolism (map00330)
- Metabolic pathways (map01100)
- Biosynthesis of secondary metabolites (map01110)

## Modules
- Proline degradation, proline => glutamate (M00970)

## Functional classification
- KEGG Orthology (KO) > Brite Hierarchies > Protein families: genetic information processing > Transcription factors
- Enzymes > 1. Oxidoreductases > 1.2  Acting on the aldehyde or oxo group of donors > 1.2.1  With NAD+ or NADP+ as acceptor > 1.2.1.88  L-glutamate gamma-semialdehyde dehydrogenase
- Enzymes > 1. Oxidoreductases > 1.5  Acting on the CH-NH group of donors > 1.5.5  With a quinone or similar compound as acceptor > 1.5.5.2  proline dehydrogenase
- Transcription factors > Prokaryotic type > Ribbon-helix-helix > Other families

## Genes in model organisms
- Escherichia coli K-12 MG1655: putA
- Pseudomonas aeruginosa PAO1: putA
- Synechocystis sp. PCC 6803: putA

## Cross-references
- COG: COG0506 COG1012 COG4230
- GO: 0004657 0003842

## References
- Moxley MA et al. Steady-state kinetic mechanism of the proline:ubiquinone oxidoreductase activity of proline utilization A (PutA) from Escherichia coli. Arch Biochem Biophys 516:113-20 (2011) doi:10.1016/j.abb.2011.10.011
- Zhou Y et al. Structural basis of the transcriptional regulation of the proline utilization regulon by multifunctional PutA. J Mol Biol 381:174-88 (2008) doi:10.1016/j.jmb.2008.05.084
